MNXR132463: reaction in the MetaNetX namespace

Reaction: Chromatin + Estradiol-receptor = Receptor-ligand complex
Not balanced or not checked.
Compounds:
- Chromatin (MNXM148990; sabiorkM:29601)
- Estradiol-receptor (MNXM167706; sabiorkM:29630)
- Receptor-ligand complex (MNXM162321; sabiorkM:29033)

The same reaction in each source database:
- SABIO-RK 13922: Chromatin + Estradiol-receptor = Receptor-ligand complex
